Model for GalR1 neuroplasticity within the LC
GalR1, but not GalR2 or GalR3, levels are regulated by galanin signaling in the locus coeruleus through a cyclic AMP-dependent mechanism. Jessica J. Hawes, et al. J Neurochem. ;93(5):1168-1176. PMC1352153, F7

Model for GalR1 neuroplasticity within the LC. Galanin binds to GalR1 and signals through the Gi/Go pathway to inhibit adenylyl cyclase activity. In contrast, activation of the cyclic AMP/PKA/CREB pathway upregulates GalR1 expression. Thus, GalR1 expression is controlled by a cyclic AMP-dependent, negative-feedback pathway. In galanin knockout (KO) mice, galanin is not present to stimulate GalR1, relieving a tonic inhibition of adenylyl cyclase activity, cyclic AMP production and PKA activity. Loss of galanin-mediated attenuation of adenylyl cyclase activity results in increased cyclic AMP/PKA/CREB activity in the LC and consequent upregulation of GalR1.
